# Epoxyoctadecanoates

SwissLipids class SLM:000508837.
Parent class: Octadecanoid derivatives
Formula: C3H2O3R2
SMILES: *C1C(*C(=O)[O-])O1
ChEBI: CHEBI:133585
Lipid structures in the class: 2